Pathway figure: From Therapy Resistance to Targeted Therapies in Prostate Cancer
Paper: From Therapy Resistance to Targeted Therapies in Prostate Cancer. Filipa Moreira-Silva, et al. Front Oncol. 2022;12:877379. PMC9170957, F2
Text mining of the figure suggests these Homo sapiens genes: AR, TF, EGFR, SRC
Text mining of the figure suggests these Mus musculus genes: Loca1, Ar, Egfr, Src

Caption: Mechanisms of resistance to androgen deprivation therapy. The process underlying ADT resistance and CRPC development involve, in 70% of the cases, upregulation of AR signaling pathway. In this case, upregulation of AR expression, amplification or activating mutations, AR splice variants, promiscuous AR activation by non-androgen ligands and deregulation of AR coactivators and co-repressors is observed. On the other hand, in 30% of the cases there is AR expression downregulation and activation of other signaling pathways involved in cell survival and growth activation. AR, androgen receptor; T, testosterone; DHT, dihydrotestosterone; GF, growth factors: TF, transcript factors. Created with BioRender.com.
